Caption: The extrinsic and intrinsic pathways of cell death may activate during adipocyte hypertrophy and result in adipocyte cell death. In the extrinsic pathway, death receptors including Fas, TNF-R1 and TRAIL-Rs are engaged by their natural ligands. These receptors trigger intracellular cascades that activate death-inducing proteolytic enzymes, especially caspases. In the intrinsic pathway, organelle stress such as lysosomal permeabilization or ER stress activates pro-apoptotic proteins such as Bid or Bax resulting in mitochondrial dysfunction with release of several pro-apoptotic proteins into the cytosol including cytochrome c, which then forms an activation complex with apoptotic-protein activation factor-1 (Apaf-1) and caspase 9, the apoptosome.
Paper: Adipocyte Cell Death, Fatty Liver Disease and Associated Metabolic Disorders. Akiko Eguchi, et al. Dig Dis. ;32(5):579-585. PMC4512744, F2
Pathway figure: Extrinsic and intrinsic pathways of cell death may activate during adipocyte hypertrophy and result in adipocyte cell death
